MNXR110962: ATP:1D-myo-inositol 3-phosphotransferase

Reaction: myo-inositol + ATP = 1D-myo-inositol 3-phosphate + H(+) + ADP
Mass and charge balanced.
Compounds:
- myo-inositol (MNXM1105941; chebi:17268), C6H12O6, charge 0, SMILES O[C@H]1[C@H](O)[C@@H](O)[C@H](O)[C@@H](O)[C@H]1O
- ATP (MNXM3; chebi:30616), C10H12N5O13P3, charge -4, SMILES NC1=NC=NC2=C1N=CN2[C@@H]1O[C@H](COP(=O)([O-])OP(=O)([O-])OP(=O)([O-])[O-])[C@@H](O)[C@H]1O
- 1D-myo-inositol 3-phosphate (MNXM1364686; chebi:58401), C6H11O9P, charge -2, SMILES O=P([O-])([O-])O[C@@H]1[C@@H](O)[C@H](O)[C@@H](O)[C@H](O)[C@@H]1O
- H(+) (MNXM1; mnx:PROTON), H, charge 1, SMILES [H+]
- ADP (MNXM40333; chebi:456216), C10H12N5O10P2, charge -3, SMILES NC1=NC=NC2=C1N=CN2[C@@H]1O[C@H](COP(=O)([O-])OP(=O)([O-])[O-])[C@@H](O)[C@H]1O
EC numbers: 2.7.1.64 (inositol 3-kinase)

The same reaction in each source database:
- KEGG R07279 (ATP:1D-myo-inositol 3-phosphotransferase; ATP:1L-myo-inositol 1-phosphotransferase): ATP + myo-Inositol <=> ADP + 1D-myo-Inositol 3-phosphate
- MetaCyc MYO-INOSITOL-1-KINASE-RXN: myo-inositol + ATP => H+ + 1D-myo-inositol 3-monophosphate + ADP
- Rhea 21804: myo-inositol + ATP = 1D-myo-inositol 3-phosphate + ADP + H(+)
- ModelSEED rxn05038 (ATP:1D-myo-inositol 3-phosphotransferase; ATP:1L-myo-inositol 1-phosphotransferase; ATP:myo-inositol 1-phosphotransferase; Myo-inositol 1-kinase; R07279; inositol 3-kinase; inositol-1-kinase (phosphorylating); myo-inositol 1-kinase; myoinositol kinase): ATP + L-Inositol = ADP + H+ + Inositol 3-phosphate
- ModelSEED rxn32776 (Myo-inositol 1-kinase; ATP:1D-myo-inositol 3-phosphotransferase; ATP:1L-myo-inositol 1-phosphotransferase; ATP:myo-inositol 1-phosphotransferase; inositol 3-kinase; inositol-1-kinase (phosphorylating); myo-inositol 1-kinase; myoinositol kinase; rxn461_p): ATP + L-Inositol = ADP + H+ + Inositol 3-phosphate
